# Isavuconazonium
KEGG drug group DG01840

Class
* Metabolizing enzyme substrate
* DG01633  CYP3A/CYP3A4 substrate
* Metabolizing enzyme inhibitor
* DG02852  CYP3A/CYP3A4 inhibitor
* DG03251  UGT inhibitor
* Metabolizing enzyme inducer
* DG02891  CYP2B6 inducer
* Transporter inhibitor
* DG01622  ABCB1 inhibitor
* DG02863  SLC22A2 inhibitor
* DG02864  SLC47A1 inhibitor

Members
* D10644  Isavuconazonium (USAN)
* D10643  Isavuconazonium sulfate (JAN/USAN)  <JP/US>
